References for The Vasculature Complexity and Connectivity (VCC) Family (TC 8.A.175)
============================================================

Sun, Y., T. Deng, A. Zhang, M.J. Moore, J.B. Landis, N. Lin, H. Zhang, X. Zhang, J. Huang, X. Zhang, H. Sun, and H. Wang. (2020). Genome Sequencing of the Endangered Kingdonia uniflora (Circaeasteraceae, Ranunculales) Reveals Potential Mechanisms of Evolutionary Specialization. iScience 23: 101124.
Yanagisawa, M., A. Poitout, and M.S. Otegui. (2021). Arabidopsis vascular complexity and connectivity controls PIN-FORMED1 dynamics and lateral vein patterning during embryogenesis. Development 148:.